vitamin B6 degradation I

Source: MetaCyc pathway diagram

Processes:
1. pyruvate + pyridoxamine <=> ala + pyridoxal
   catalysed by: pyridoxamine-pyruvate aminotransferase (needs or is activated by PLP)
2. pyridoxine + O2 => hydrogen peroxide + pyridoxal
   catalysed by: Pno
3. NAD+ + pyridoxal => H+ + NADH + 4-pyridoxolactone
   catalysed by: YKL055C; pyridoxal 4-dehydrogenase
4. 4-pyridoxolactone + H2O <=> 4-pyridoxate + H+
   catalysed by: 4-pyridoxolactonase (needs or is activated by Zn2+) (inhibited by 5-pyridoxolactone, Hg2+)
5. 4-pyridoxate + A => 5-formyl-3-hydroxy-2-methylpyidine-4-carboxylate + A(H2)
   catalysed by: 4-pyridoxate dehydrogenase
6. 5-formyl-3-hydroxy-2-methylpyidine-4-carboxylate + NAD+ + H2O => 3-hydroxy-2-methylpyridine-4,5-dicarboxylate + NADH + 2 H+
   catalysed by: 5-formyl-3-hydroxy-2-methylpyridine 4-carboxylate 5-dehydrogenase
7. 3-hydroxy-2-methylpyridine-4,5-dicarboxylate + H+ => 3-hydroxy-2-methylpyridine-5-carboxylate + CO2
   catalysed by: 3-hydroxy-2-methylpyridine-4,5-dicarboxylate 4-decarboxylase
8. 3-hydroxy-2-methylpyridine-5-carboxylate + O2 + NAD(P)H => E-2-(acetamidomethylene)succinate + NAD(P)+
   catalysed by: AF001965 (needs or is activated by FAD) (inhibited by p-chloromercuribenzoate, 5-pyridoxate, 6-methylnicotinate); 3-hydroxy-2-methylpyridinecarboxylate monoxygenase
9. E-2-(acetamidomethylene)succinate + 2 H2O + H+ => CO2 + acetate + ammonium + succinate semialdehyde
   catalysed by: α-(N-acetylaminomethylene)succiate hydrolase; mlr6787

Identifier: PWY-5499
